Pathway figure: KRAS4B domain organization and RAS signaling pathway at the cell membrane
Paper: The hanging heart: How KRAS lures its prey to the membrane. Dirk Kessler, et al. Proc Natl Acad Sci U S A. 2020 Oct 27;117(43):26556-26558. PMC7604396, F1
Possible Homo sapiens genes, matched automatically to the figure's text: KRAS, VIM, SOS1, GRB2, EGF, EGFR

Caption: KRAS4B domain organization and RAS signaling pathway at the cell membrane. Image credit: Biolution GmbH, licensed under CC BY-NC-ND 4.0.
